Chorismate biosynthesis in Escherichia coli (strain ATCC 8739 / DSM 1576 / NBRC 3972 / NCIMB 8545 / WDCM 00012 / Crooks)

Class: Metabolic intermediate biosynthesis

Sub-pathway: chorismate from D-erythrose 4-phosphate and phosphoenolpyruvate
Step 2 of 7: 3-dehydroquinate synthase, gene aroB (EcolC_0324), UniProt B1IP76, EC 4.2.3.4
  7-phospho-2-dehydro-3-deoxy-D-arabino-heptonate = 3-dehydroquinate + phosphate [RHEA:21968]
  Cofactors: Co(2+), Zn(2+), NAD(+)
  Location: Cytoplasm
  Evidence for the pathway: by sequence model
Step 3 of 7: 3-dehydroquinate dehydratase, gene aroD (EcolC_1938), UniProt B1IQ63, EC 4.2.1.10
  3-dehydroquinate = 3-dehydroshikimate + H2O [RHEA:21096]
  Evidence for the pathway: by sequence model
Step 4 of 7: Shikimate dehydrogenase (NADP(+)), gene aroE (EcolC_0432), UniProt B1IQ18, EC 1.1.1.25
  shikimate + NADP(+) = 3-dehydroshikimate + NADPH + H(+) [RHEA:17737]
  Function: Involved in the biosynthesis of the chorismate, which leads to the biosynthesis of aromatic amino acids. Catalyzes the reversible NADPH linked reduction of 3-dehydroshikimate (DHSA) to yield shikimate (SA).
  Evidence for the pathway: by sequence model
Step 4 of 7: Quinate/shikimate dehydrogenase, gene ydiB (EcolC_1939), UniProt B1IQ64, EC 1.1.1.282
  L-quinate + NAD(+) = 3-dehydroquinate + NADH + H(+) [RHEA:22364]
  L-quinate + NADP(+) = 3-dehydroquinate + NADPH + H(+) [RHEA:18425]
  shikimate + NADP(+) = 3-dehydroshikimate + NADPH + H(+) [RHEA:17737]
  shikimate + NAD(+) = 3-dehydroshikimate + NADH + H(+) [RHEA:17741]
  Function: The actual biological function of YdiB remains unclear, nor is it known whether 3-dehydroshikimate or quinate represents the natural substrate. Catalyzes the reversible NAD-dependent reduction of both 3-dehydroshikimate (DHSA) and 3-dehydroquinate to yield shikimate (SA) and quinate, respectively. It can use both NAD or NADP for catalysis, however it has higher catalytic efficiency with NAD.
  Evidence for the pathway: by sequence model
Step 5 of 7: Shikimate kinase 1, gene aroK (EcolC_0323), UniProt B1IP75, EC 2.7.1.71
  shikimate + ATP = 3-phosphoshikimate + ADP + H(+) [RHEA:13121]
  Cofactors: Mg(2+)
  Location: Cytoplasm
  Function: Catalyzes the specific phosphorylation of the 3-hydroxyl group of shikimic acid using ATP as a cosubstrate.
  Evidence for the pathway: by sequence model
Step 5 of 7: Shikimate kinase 2, gene aroL (EcolC_3244), UniProt B1J060, EC 2.7.1.71
  shikimate + ATP = 3-phosphoshikimate + ADP + H(+) [RHEA:13121]
  Cofactors: Mg(2+)
  Location: Cytoplasm
  Function: Catalyzes the specific phosphorylation of the 3-hydroxyl group of shikimic acid using ATP as a cosubstrate.
  Evidence for the pathway: by sequence model
Step 6 of 7: 3-phosphoshikimate 1-carboxyvinyltransferase, gene aroA (EcolC_2688), UniProt B1IW23, EC 2.5.1.19
  3-phosphoshikimate + phosphoenolpyruvate => 5-O-(1-carboxyvinyl)-3-phosphoshikimate + phosphate [RHEA:21256]
  Location: Cytoplasm
  Function: Catalyzes the transfer of the enolpyruvyl moiety of phosphoenolpyruvate (PEP) to the 5-hydroxyl of shikimate-3-phosphate (S3P) to produce enolpyruvyl shikimate-3-phosphate and inorganic phosphate.
  Evidence for the pathway: by sequence model
Step 7 of 7: Chorismate synthase, gene aroC (EcolC_1323), UniProt B1IXB6, EC 4.2.3.5
  5-O-(1-carboxyvinyl)-3-phosphoshikimate = chorismate + phosphate [RHEA:21020]
  Cofactors: FMNH2
  Evidence for the pathway: by sequence model
